CD180 (Homo sapiens): relations recorded in Comparative Toxicogenomics Database
Gene-to-gene relations here were derived automatically, often by joining two papers through a shared chemical. They need not mean that one gene acts on the other.

CD180 has its state changed by SLC10A1 [PMID 27129696, 32209977].
CD180 is affected by 17beta-estradiol [PMID 22217510]; CGP 52608 [PMID 28238834]; Delta(9)-tetrahydrocannabinol [PMID 32103029]; S-(1,2-dichlorovinyl)-L-cysteine [PMID 35811015]; aflatoxin B1 [PMID 27153756]; benzo[a]pyrene [PMID 27901495]; cadmium atom [PMID 35301059]; fluorescein 5-isothiocyanate; lipopolysaccharide [PMID 35811015]; nickel atom [PMID 23195993, 24768652, 25583101]; norethisterone acetate [PMID 22217510]; sodium arsenite [PMID 34032870]; sulforaphane [PMID 26833863].
CD180 is in a complex with RORA.